# Nid2
Organism: Mus musculus
Protein name: Nidogen-2

Receptors in cell-cell communication lists:
- Col13a1 (Collagen alpha-1(XIII) chain): listed by Baccin 2020, Cain 2020, CellTalkDB, ConnectomeDB2025, OmniPath ligrecextra, Skelly 2018; inferred from the human pair; ecm ligand; curators' verdict: correct; PMID 11956183
- Lgr4 (Leucine-rich repeat-containing G protein-coupled receptor 4): listed by ConnectomeDB2025; inferred from the human pair; PMID 36354004